FR-900098 and FR-33289 antibiotics biosynthesis (MetaCyc pathway; reactions matched in BKMS-react)

- phosphoenolpyruvate mutase (EC 5.4.2.9): phosphoenolpyruvate = 3-phosphonopyruvate
   note: natural substrates
   ids: KEGG R00661; MetaCyc PHOSPHOENOLPYRUVATE-MUTASE-RXN; BRENDA BR48374
- 2-phosphonomethylmalate synthase (EC 2.3.3.19): 3-phosphonopyruvate + acetyl-CoA + H2O = (R)-2-(phosphomethyl)malate + coenzyme A + H+
   note: natural substrates
   ids: MetaCyc RXN-15074
-  (EC 2.3.1): CMP-5'-N-hydroxy-3-(aminopropyl)phosphonate + acetyl-CoA = CMP-5'-3-(N-acetyl-N-hydroxy)aminopropylphosphonate + coenzyme A
   note: natural substrates
   ids: MetaCyc RXN-15080
-  (EC 4.1.1): 3-phosphonomethylmalate + H+ + oxidized electron carrier = 2-oxo-4-phosphonobutanoate + CO2 + reduced two electron carrier
   note: natural substrates, generic
   ids: MetaCyc RXN-15076
-  (EC 2.6.1): 2-oxo-4-phosphonobutanoate + aminated amino group donor = 2-amino-4-phosphonobutanoate + deaminated amino group donor
   note: natural substrates, generic
   ids: MetaCyc RXN-15077
-  (EC 2.7.7): 2-amino-4-phosphonobutanoate + CTP + H+ = CMP-5'-3-(aminopropyl)phosphonate + diphosphate + CO2
   note: natural substrates
   ids: MetaCyc RXN-15078
-  (EC 1.14.13): CMP-5'-3-(aminopropyl)phosphonate + NADPH + dioxygen = CMP-5'-N-hydroxy-3-(aminopropyl)phosphonate + NADP+ + H2O
   note: natural substrates
   ids: MetaCyc RXN-15079
-  (EC 1.14.11): FR-900098 + 2-oxoglutarate + dioxygen = FR-33289 + succinate + CO2
   note: natural substrates
   ids: MetaCyc RXN-15082
-  (EC 5.4.99): (R)-2-(phosphomethyl)malate = 3-phosphonomethylmalate
   note: natural substrates
   ids: MetaCyc RXN-15075
-  (EC 3.6.1): CMP-5'-3-(N-acetyl-N-hydroxy)aminopropylphosphonate + H2O = FR-900098 + CMP + H+
   note: natural substrates
   ids: MetaCyc RXN-15081
Gene names in square brackets are Swiss-Prot proteins with that EC number.